Pathway: L-lysine biosynthesis via DAP pathway
Organism: Caldanaerobacter subterraneus subsp. tengcongensis (strain DSM 15242 / JCM 11007 / NBRC 100824 / MB4) (Thermoanaerobacter tengcongensis)

Class: Amino-acid biosynthesis

Sub-pathway: (S)-tetrahydrodipicolinate from L-aspartate
Step 3 of 4: 4-hydroxy-tetrahydrodipicolinate synthase, gene dapA (TTE0832), UniProt Q8RBI5, EC 4.3.3.7
  L-aspartate 4-semialdehyde + pyruvate = (2S,4S)-4-hydroxy-2,3,4,5-tetrahydrodipicolinate + H2O + H(+) [RHEA:34171]
  Location: Cytoplasm
  Evidence for the pathway: by sequence model
Step 4 of 4: 4-hydroxy-tetrahydrodipicolinate reductase, gene dapB (TTE0831), UniProt Q8RBI6, EC 1.17.1.8
  (S)-2,3,4,5-tetrahydrodipicolinate + NAD(+) + H2O = (2S,4S)-4-hydroxy-2,3,4,5-tetrahydrodipicolinate + NADH + H(+) [RHEA:35323]
  (S)-2,3,4,5-tetrahydrodipicolinate + NADP(+) + H2O = (2S,4S)-4-hydroxy-2,3,4,5-tetrahydrodipicolinate + NADPH + H(+) [RHEA:35331]
  Location: Cytoplasm
  Evidence for the pathway: by sequence model

Sub-pathway: LL-2,6-diaminopimelate from (S)-tetrahydrodipicolinate (acetylase route)
Step 1 of 3: 2,3,4,5-tetrahydropyridine-2,6-dicarboxylate N-acetyltransferase, gene dapH (TTE0830), UniProt Q8RBI7, EC 2.3.1.89
  (S)-2,3,4,5-tetrahydrodipicolinate + acetyl-CoA + H2O = L-2-acetamido-6-oxoheptanedioate + CoA [RHEA:13085]
  Function: Catalyzes the transfer of an acetyl group from acetyl-CoA to tetrahydrodipicolinate.
  Evidence for the pathway: by sequence model

Sub-pathway: DL-2,6-diaminopimelate from LL-2,6-diaminopimelate
Step 1 of 1: Diaminopimelate epimerase, gene dapF (TTE1514), UniProt Q8R9S4, EC 5.1.1.7
  (2S,6S)-2,6-diaminopimelate = meso-2,6-diaminopimelate [RHEA:15393]
  Location: Cytoplasm
  Function: Catalyzes the stereoinversion of LL-2,6-diaminopimelate (L,L-DAP) to meso-diaminopimelate (meso-DAP), a precursor of L-lysine and an essential component of the bacterial peptidoglycan.
  Evidence for the pathway: by sequence model
